glutamate degradation X

Organism: Mus musculus
Source: MouseCyc (gene list; steps from MetaCyc)

Steps:
1. NAD(P)+ + H2O + L-glutamate <=> NAD(P)H + 2-oxoglutarate + ammonium + H+ (EC 1.4.1.3; GLUTAMATE-DEHYDROGENASE-NADP+-RXN)

Genes (2): Glud1, Glud-ps

Identifier: PWY-5766
Pathway class: L-glutamate Degradation
Linked pathways: L-glutamate -> L-glutamine Degradation -> L-arginine Degradation -> L-histidine Degradation -> L-proline Degradation
Expected taxonomic range: Metazoa; Archaea; Bacteria
